Organism: Homo sapiens

Receptors in cell-cell communication lists:
1. FFAR2 (Free fatty acid receptor 2): listed by MetaLinksDB; metabolite activation

Ligand: Tiglic acid